Organism: Clostridium perfringens (strain 13 / Type A)

Member: Bifunctional protein GlmU, gene glmU (CPE2490), UniProt Q8XHJ3, EC 2.7.7.23, 2.3.1.157
  alpha-D-glucosamine 1-phosphate + acetyl-CoA = N-acetyl-alpha-D-glucosamine 1-phosphate + CoA + H(+) [RHEA:13725]
  N-acetyl-alpha-D-glucosamine 1-phosphate + UTP + H(+) = UDP-N-acetyl-alpha-D-glucosamine + diphosphate [RHEA:13509]
  Cofactors: Mg(2+)
  Location: Cytoplasm
  Evidence for the pathway: by sequence model

Pathway: LPS lipid A biosynthesis (bacterial outer membrane biogenesis) in Clostridium perfringens (strain 13 / Type A).
